Organism: Homo sapiens
Source: DisGeNet, disease

Members (4):
1. CBFB, FLT3, KIT, MYH11

Category: AML M4 Eo with inv(16) or t(16;16)